iCstr1115FB23 (BioModels MODEL2304270002): O-Antigen nucleotide sugar biosynthesis
Organism: Corynebacterium striatum
5 reactions and 6 genes.

- D-Glucose 1-phosphate + H+ + UTP => Diphosphate + UDPglucose in the default. UTP-glucose-1-phosphate uridylyltransferase (irreversible) (EC 2.7.7.64, 2.7.7.9), encoded by I6I72_RS02635 [I6I72_02635]. Rhea 19889, 19890; KEGG R00289; MetaNetX MNXR143121.
- UDPglucose <=> UDPgalactose in the default. UDPglucose 4-epimerase (EC 5.1.3.2), encoded by galE [I6I72_12640]. Rhea 22168, 22169; KEGG R00291; MetaNetX MNXR143428.
- GTP + H+ + D-Mannose 1-phosphate => GDP-D-mannose + Diphosphate in the default. Mannose 1 phosphate guanylyltransferase (EC 2.7.7.13), encoded by manB [I6I72_03510]. Rhea 15229, 15230; KEGG R00885; MetaNetX MNXR101375.
- D-Mannose 1-phosphate <=> D-Mannose 6-phosphate in the default. Phosphomannomutase (EC 5.4.2.8), encoded by I6I72_RS11150 [I6I72_11150] or I6I72_RS03490 [I6I72_03490]. Rhea 11140, 11141; KEGG R01818; MetaNetX MNXR101729.
- D-Mannose 6-phosphate <=> D-Fructose 6-phosphate in the default. Mannose-6-phosphate isomerase (EC 5.3.1.8), encoded by manA [I6I72_03450]. KEGG R01819; MetaNetX MNXR101382.

Genes: I6I72_RS02635, manB, manA, I6I72_RS11150, I6I72_RS03490, galE